Curated chemical-gene interactions, Comparative Toxicogenomics Database
Organism: organism not stated

Interactions in context:
- 2-Acetylaminofluorene analog inhibits the reaction [AOX1 protein affects the oxidation of the compound] (PMID 3741414)
- AOX1 protein affects the oxidation of the compound (PMID 3741414)

Compound: N(1)-methylnicotinamide (MeSH C024058)
